Organism: Homo sapiens (Human)

Member: Dehydrogenase/reductase SDR family member 6, gene BDH2, UniProt Q9BUT1, EC 1.1.1.-, 1.1.1.30, 1.1.1.104
  4-oxo-L-proline + NADH + H(+) => cis-4-hydroxy-L-proline + NAD(+) [RHEA:13601] PMID:35150746
  (R)-3-hydroxybutanoate + NAD(+) = acetoacetate + NADH + H(+) [RHEA:20521] PMID:16380372
  Location: Cytoplasm
  Function: NAD(H)-dependent dehydrogenase/reductase with a preference for cyclic substrates (By similarity) (PubMed:35150746). Catalyzes stereoselective conversion of 4-oxo-L-proline to cis-4-hydroxy-L-proline, likely a detoxification mechanism for ketoprolines (PubMed:35150746). Mediates the formation of 2,5-dihydroxybenzoate (2,5-DHBA), a siderophore that chelates free cytoplasmic iron and associates with LCN2, thereby regulating iron transport and homeostasis while protecting cells against free radical-induced oxidative stress. The iron-siderophore complex is imported into mitochondria, providing an iron source for mitochondrial metabolic processes in particular heme synthesis (By similarity). May act as a 3-hydroxybutyrate dehydrogenase (PubMed:16380372).
  Evidence for the pathway: curator inference (PMID:35150746)
Member: N-fatty-acyl-amino acid synthase/hydrolase PM20D1, gene PM20D1, UniProt Q6GTS8, EC 3.5.1.114, 3.5.1.14
  an N-acyl-L-amino acid + H2O <=> an L-alpha-amino acid + a carboxylate [RHEA:15565] PMID:27374330
  an N-acyl-aromatic L-alpha-amino acid + H2O <=> an aromatic L-alpha-amino acid + a carboxylate [RHEA:54184] PMID:27374330
  L-phenylalanine + (9Z)-octadecenoate <=> N-(9Z-octadecenoyl)-L-phenylalanine + H2O [RHEA:51300] PMID:27374330
  N-(9Z-octadecenoyl)-L-leucine + H2O <=> L-leucine + (9Z)-octadecenoate [RHEA:51360] PMID:27374330
  N-(5Z,8Z,11Z,14Z)-eicosatetraenoyl-glycine + H2O <=> (5Z,8Z,11Z,14Z)-eicosatetraenoate + glycine [RHEA:64108]
  N-hexadecanoyl-L-phenylalanine + H2O => hexadecanoate + L-phenylalanine [RHEA:64124]
  N-octadecanoyl-L-phenylalanine + H2O => octadecanoate + L-phenylalanine [RHEA:64128]
  N-(4Z,7Z,10Z,13Z,16Z,19Z-docosahexaenoyl)-L-phenylalanine + H2O => (4Z,7Z,10Z,13Z,16Z,19Z)-docosahexaenoate + L-phenylalanine [RHEA:64132]
  N-(9Z-octadecenoyl)-L-asparagine + H2O => L-asparagine + (9Z)-octadecenoate [RHEA:64136]
  N-(9Z-octadecenoyl)glycine + H2O => (9Z)-octadecenoate + glycine [RHEA:51316]
  N-(9Z-octadecenoyl)-L-lysine + H2O => L-lysine + (9Z)-octadecenoate [RHEA:64192]
  N-(9Z-octadecenoyl)-L-methionine + H2O => (9Z)-octadecenoate + L-methionine [RHEA:64144]
  N-(9Z-octadecenoyl)-L-serine + H2O => L-serine + (9Z)-octadecenoate [RHEA:51352]
  N-(9Z-octadecenoyl)-L-tryptophan + H2O => L-tryptophan + (9Z)-octadecenoate [RHEA:64176]
  N-(9Z-octadecenoyl)-L-tyrosine + H2O => L-tyrosine + (9Z)-octadecenoate [RHEA:64184]
  N-(9Z-octadecenoyl)-L-glutamine + H2O => L-glutamine + (9Z)-octadecenoate [RHEA:51356]
  N-(5Z,8Z,11Z,14Z-eicosatetraenoyl)-L-serine + H2O <=> (5Z,8Z,11Z,14Z)-eicosatetraenoate + L-serine [RHEA:64116]
  (5Z,8Z,11Z,14Z)-eicosatetraenoate + L-phenylalanine <=> N-(5Z,8Z,11Z,14Z-eicosatetraenoyl)-L-phenylalanine + H2O [RHEA:51312]
  Cofactors: Zn(2+)
  Regulation: Lipoproteins are powerful coactivators of PM20D1 activity in vitro and NAA biosynthesis in vivo.
  Location: Secreted
  Evidence for the pathway: experimental (PMID:27374330)

Pathway: Amino-acid metabolism in Homo sapiens (Human).
